iECP_1309: Membrane Lipid Metabolism
Organism: Escherichia coli 536
52 reactions and 15 genes.

1. Acyl-CoA dehydrogenase (butanoyl-CoA), EC 1.3.99.3, 1.3.8.1, 1.3.99.-, 1.3.3.6, 1.3.8.7
   Butanoyl-CoA + FAD ⇌ Crotonoyl-CoA + FADH2  (cytosol)
   Genes: ECP_0251
   Rhea 24006, 30733; KEGG R01175; MetaNetX MNXR95302

2. 3-hydroxyacyl-CoA dehydratase (3-hydroxybutanoyl-CoA), EC 4.2.1.150, 4.2.1.17, 4.2.1.55
   (S)-3-Hydroxybutanoyl-CoA ⇌ Crotonoyl-CoA + H2O  (cytosol)
   Genes: ECP_4059 or ECP_2379
   Rhea 26559, 26558; KEGG R03026; MetaNetX MNXR97883

3. Acyl-CoA dehydrogenase (hexanoyl-CoA), EC 1.3.99.3
   FAD + Hexanoyl-CoA (n-C6:0CoA) ⇌ FADH2 + Trans-Hex-2-enoyl-CoA  (cytosol)
   Genes: ECP_0251
   MetaNetX MNXR95303

4. 3-hydroxyacyl-CoA dehydratase (3-hydroxyhexanoyl-CoA), EC 4.2.1.17, 4.2.1.74
   (S)-3-Hydroxyhexanoyl-CoA ⇌ H2O + Trans-Hex-2-enoyl-CoA  (cytosol)
   Genes: ECP_4059 or ECP_2379
   Rhea 30548, 30547; KEGG R04749; MetaNetX MNXR97886

5. Acyl-CoA dehydrogenase (octanoyl-CoA), EC 1.3.99.3, 1.3.99.-, 1.3.3.6, 1.3.8.8, 1.3.8.7
   FAD + Octanoyl-CoA (n-C8:0CoA) ⇌ FADH2 + Trans-Oct-2-enoyl-CoA  (cytosol)
   Genes: ECP_0251
   Rhea 48182, 30945; KEGG R03777; MetaNetX MNXR95304

6. 3-hydroxyacyl-CoA dehydratase (3-hydroxyoctanoyl-CoA), EC 4.2.1.17, 4.2.1.74
   (S)-3-Hydroxyoctanoyl-CoA ⇌ H2O + Trans-Oct-2-enoyl-CoA  (cytosol)
   Genes: ECP_4059 or ECP_2379
   Rhea 31202, 31200; KEGG R04746; MetaNetX MNXR97888

7. Acyl-CoA dehydrogenase (decanoyl-CoA), EC 1.3.99.3
   Decanoyl-CoA (n-C10:0CoA) + FAD ⇌ Trans-Dec-2-enoyl-CoA + FADH2  (cytosol)
   Genes: ECP_0251
   MetaNetX MNXR95298

8. 3-hydroxyacyl-CoA dehydratase (3-hydroxydecanoyl-CoA), EC 4.2.1.17, 4.2.1.74
   (S)-3-Hydroxydecanoyl-CoA ⇌ Trans-Dec-2-enoyl-CoA + H2O  (cytosol)
   Genes: ECP_4059 or ECP_2379
   Rhea 31193, 31191; KEGG R04744; MetaNetX MNXR97889

9. Acyl-CoA dehydrogenase (dodecanoyl-CoA), EC 1.3.99.3, 1.3.99.-, 1.3.3.6, 1.3.8.8, 1.3.8.7
   Dodecanoyl-CoA (n-C12:0CoA) + FAD ⇌ Trans-Dodec-2-enoyl-CoA + FADH2  (cytosol)
   Genes: ECP_0251
   Rhea 47298, 47296; KEGG R03857; MetaNetX MNXR95299

10. 3-hydroxyacyl-CoA dehydratase (3-hydroxydodecanoyl-CoA), EC 4.2.1.17, 4.2.1.74
   (S)-3-Hydroxydodecanoyl-CoA ⇌ Trans-Dodec-2-enoyl-CoA + H2O  (cytosol)
   Genes: ECP_4059 or ECP_2379
   Rhea 31078, 31075; KEGG R04170; MetaNetX MNXR97890

11. Acyl-CoA dehydrogenase (tetradecanoyl-CoA), EC 1.3.99.3, 1.3.8.9, 1.3.99.-, 1.3.3.6, 1.3.8.8, 1.3.8.7
   FAD + Tetradecanoyl-CoA (n-C14:0CoA) ⇌ FADH2 + Trans-Tetradec-2-enoyl-CoA  (cytosol)
   Genes: ECP_0251
   Rhea 28361, 28358; KEGG R03990; MetaNetX MNXR95300

12. 3-cis-2-trans-enoyl-CoA isomerase, EC 5.3.3.8
   Tetradecenoyl-CoA (n-C14:1CoA) ⇌ Trans-Tetradec-2-enoyl-CoA  (cytosol)
   Genes: ECP_4059
   MetaNetX MNXR96940

13. 3-hydroxyacyl-CoA dehydratase (3-hydroxytetradecanoyl-CoA), EC 4.2.1.17, 4.2.1.74
   (S)-3-Hydroxytetradecanoyl-CoA ⇌ H2O + Trans-Tetradec-2-enoyl-CoA  (cytosol)
   Genes: ECP_4059 or ECP_2379
   Rhea 31173, 31171; KEGG R04740; MetaNetX MNXR97891

14. Acyl-CoA dehydrogenase (octadecanoyl-CoA)
   FAD + Stearoyl-CoA (n-C18:0CoA) ⇌ FADH2 + Trans-Octadec-2-enoyl-CoA  (cytosol)
   Genes: ECP_0251
   Rhea 40846, 47240; MetaNetX MNXR95317

15. 3-cis-2-trans-enoyl-CoA isomerase, EC 5.3.3.8
   Octadecenoyl-CoA (n-C18:1CoA) ⇌ Trans-Octadec-2-enoyl-CoA  (cytosol)
   Genes: ECP_4059
   MetaNetX MNXR96942

16. 3-hydroxyacyl-CoA dehydratase (3-hydroxyoctadecanoyl-CoA), EC 4.2.1.134, 4.2.1.17
   (S)-3-Hydroxyoctadecanoyl-CoA ⇌ H2O + Trans-Octadec-2-enoyl-CoA  (cytosol)
   Genes: ECP_4059 or ECP_2379
   MetaNetX MNXR97893

17. 3-cis-2-trans-enoyl-CoA isomerase, EC 5.3.3.8
   Hexadecenoyl-CoA (n-C16:1CoA) ⇌ Trans-Hexadec-2-enoyl-CoA  (cytosol)
   Genes: ECP_4059
   MetaNetX MNXR96941

18. Acyl-CoA dehydrogenase (hexadecanoyl-CoA), EC 1.3.99.3, 1.3.8.9, 1.3.99.-, 1.3.3.6, 1.3.8.8, 1.3.8.7
   FAD + Palmitoyl-CoA (n-C16:0CoA) ⇌ FADH2 + Trans-Hexadec-2-enoyl-CoA  (cytosol)
   Genes: ECP_0251
   Rhea 43449, 30748; KEGG R01279; MetaNetX MNXR95301

19. 3-hydroxyacyl-CoA dehydratase (3-hydroxyhexadecanoyl-CoA), EC 4.2.1.17, 4.2.1.74
   (S)-3-Hydroxyhexadecanoyl-CoA ⇌ H2O + Trans-Hexadec-2-enoyl-CoA  (cytosol)
   Genes: ECP_4059 or ECP_2379
   Rhea 31163, 31166; KEGG R04738; MetaNetX MNXR97892

20. 3-cis-2-trans-enoyl-CoA isomerase, EC 5.3.3.8
   Octadecenoyl-CoA (n-C18:1CoA) → Trans-Octadec-2-enoyl-CoA  (cytosol)
   Genes: ECP_4059
   MetaNetX MNXR96942

21. 3-cis-2-trans-enoyl-CoA isomerase, EC 5.3.3.8
   Hexadecenoyl-CoA (n-C16:1CoA) → Trans-Hexadec-2-enoyl-CoA  (cytosol)
   Genes: ECP_4059
   MetaNetX MNXR96941

22. 3-cis-2-trans-enoyl-CoA isomerase, EC 5.3.3.8
   Tetradecenoyl-CoA (n-C14:1CoA) → Trans-Tetradec-2-enoyl-CoA  (cytosol)
   Genes: ECP_4059
   MetaNetX MNXR96940

23. Acetyl-CoA acyltransferase (hexadecanoyl-CoA), (r)
   3-Oxooctadecanoyl-CoA + CoA ⇌ Acetyl-CoA + Palmitoyl-CoA (n-C16:0CoA)  (cytosol)
   Genes: ECP_2380 or ECP_4058
   Rhea 35282, 35280; MetaNetX MNXR95204

24. Acetyl-CoA carboxylase, EC 6.4.1.2
   Acetyl-CoA + ATP + Bicarbonate → ADP + H+ + Malonyl CoA + Phosphate  (cytosol)
   Genes: ECP_0193 and ECP_2355 and ECP_3340 and ECP_3341
   Rhea 11308, 11311; KEGG R00742; MetaNetX MNXR95219

25. Malonyl-CoA-ACP transacylase, EC 2.3.1.85, 2.3.1.86, 2.3.1.0, 2.3.1.39, 2.3.1.-
   Acyl carrier protein + Malonyl CoA ⇌ CoA + Malonyl-[acyl-carrier protein]  (cytosol)
   Genes: ECP_1086 and ECP_1084
   KEGG R01626; MetaNetX MNXR101421

26. Beta-ketoacyl-ACP synthase, EC 2.3.1.180, 2.3.1.85, 2.3.1.86, 2.3.1.179, 2.3.1.-, 2.3.1.41
   Acetyl-ACP + H+ + Malonyl-[acyl-carrier protein] → Acyl carrier protein + Acetoacetyl-ACP + CO2  (cytosol)
   Genes: ECP_2362 or ECP_1087
   KEGG R04355; MetaNetX MNXR100912

27. Acetyl-CoA ACP transacylase, EC 2.3.1.180, 2.3.1.85, 2.3.1.86, 2.3.1.179, 2.3.1.-, 2.3.1.38, 2.3.1.41
   Acyl carrier protein + Acetyl-CoA ⇌ Acetyl-ACP + CoA  (cytosol)
   Genes: ECP_1086 and ECP_1083
   KEGG R01624; MetaNetX MNXR95376

28. Beta-ketoacyl-ACP synthase (2), EC 2.3.1.180
   Acetyl-CoA + H+ + Malonyl-[acyl-carrier protein] → Acetoacetyl-ACP + CO2 + CoA  (cytosol)
   Genes: ECP_1083
   KEGG R10707; MetaNetX MNXR100913

29. Malonyl-ACP decarboxylase, EC 4.1.1.87
   H+ + Malonyl-[acyl-carrier protein] → Acetyl-ACP + CO2  (cytosol)
   Genes: ECP_2362
   KEGG R09482; MetaNetX MNXR101327

30. Acetyl-CoA C-acetyltransferase, EC 2.3.1.9
   2 Acetyl-CoA ⇌ Acetoacetyl-CoA + CoA  (cytosol)
   Genes: ECP_2268 or ECP_2380 or ECP_4058
   Rhea 21038, 21037; KEGG R00238; MetaNetX MNXR95194

31. 3-hydroxyacyl-CoA dehydrogenase (acetoacetyl-CoA), EC 1.1.1.35
   Acetoacetyl-CoA + H+ + NADH ⇌ (S)-3-Hydroxybutanoyl-CoA + NAD+  (cytosol)
   Genes: ECP_4059 or ECP_2379
   Rhea 30801, 30802; KEGG R01975; MetaNetX MNXR100541

32. 3-hydroxyacyl-CoA dehydrogenase (acetoacetyl-CoA), EC 1.1.1.35
   (S)-3-Hydroxybutanoyl-CoA + NAD+ → Acetoacetyl-CoA + H+ + NADH  (cytosol)
   Genes: ECP_4059 or ECP_2379
   Rhea 30801, 30802; KEGG R01975; MetaNetX MNXR100541

33. Acetyl-CoA C-acyltransferase (butanoyl-CoA) (r), EC 2.3.1.9, 2.3.1.16
   Acetyl-CoA + Butanoyl-CoA ⇌ 3-Oxohexanoyl-CoA + CoA  (cytosol)
   Genes: ECP_2380 or ECP_4058
   Rhea 31114, 31113; KEGG R01177; MetaNetX MNXR95196

34. 3-hydroxyacyl-CoA dehydrogenase (3-oxohexanoyl-CoA), EC 1.1.1.35, 1.1.1.211
   3-Oxohexanoyl-CoA + H+ + NADH ⇌ (S)-3-Hydroxyhexanoyl-CoA + NAD+  (cytosol)
   Genes: ECP_4059 or ECP_2379
   Rhea 31145, 31144; KEGG R04748; MetaNetX MNXR100543

35. 3-hydroxyacyl-CoA dehydrogenase (3-oxohexanoyl-CoA), EC 1.1.1.35, 1.1.1.211
   (S)-3-Hydroxyhexanoyl-CoA + NAD+ → 3-Oxohexanoyl-CoA + H+ + NADH  (cytosol)
   Genes: ECP_4059 or ECP_2379
   Rhea 31145, 31144; KEGG R04748; MetaNetX MNXR100543

36. Acetyl-CoA C-acyltransferase (hexanoyl-CoA) (r), EC 2.3.1.9
   Acetyl-CoA + Hexanoyl-CoA (n-C6:0CoA) ⇌ 3-Oxooctanoyl-CoA + CoA  (cytosol)
   Genes: ECP_2380 or ECP_4058
   MetaNetX MNXR95197

37. 3-hydroxyacyl-CoA dehydrogenase (3-oxooctanoyl-CoA), EC 1.1.1.35, 1.1.1.211
   3-Oxooctanoyl-CoA + H+ + NADH ⇌ (S)-3-Hydroxyoctanoyl-CoA + NAD+  (cytosol)
   Genes: ECP_4059 or ECP_2379
   Rhea 31196, 31198; KEGG R04745; MetaNetX MNXR100544

38. 3-hydroxyacyl-CoA dehydrogenase (3-oxooctanoyl-CoA), EC 1.1.1.35, 1.1.1.211
   (S)-3-Hydroxyoctanoyl-CoA + NAD+ → 3-Oxooctanoyl-CoA + H+ + NADH  (cytosol)
   Genes: ECP_2379 or ECP_4059
   Rhea 31196, 31198; KEGG R04745; MetaNetX MNXR100544

39. Acetyl-CoA C-acyltransferase (octanoyl-CoA) (r), EC 2.3.1.9, 2.3.1.16
   Acetyl-CoA + Octanoyl-CoA (n-C8:0CoA) ⇌ 3-Oxodecanoyl-CoA + CoA  (cytosol)
   Genes: ECP_2380 or ECP_4058
   Rhea 31087, 31089; KEGG R03778; MetaNetX MNXR95198

40. 3-hydroxyacyl-CoA dehydrogenase (3-oxodecanoyl-CoA), EC 1.1.1.35, 1.1.1.211
   3-Oxodecanoyl-CoA + H+ + NADH ⇌ (S)-3-Hydroxydecanoyl-CoA + NAD+  (cytosol)
   Genes: ECP_4059 or ECP_2379
   Rhea 31190, 31187; KEGG R04743; MetaNetX MNXR100545

41. 3-hydroxyacyl-CoA dehydrogenase (3-oxodecanoyl-CoA), EC 1.1.1.35, 1.1.1.211
   (S)-3-Hydroxydecanoyl-CoA + NAD+ → 3-Oxodecanoyl-CoA + H+ + NADH  (cytosol)
   Genes: ECP_4059 or ECP_2379
   Rhea 31190, 31187; KEGG R04743; MetaNetX MNXR100545

42. Acetyl-CoA C-acyltransferase (decanoyl-CoA) (r), EC 2.3.1.9
   Acetyl-CoA + Decanoyl-CoA (n-C10:0CoA) ⇌ 3-Oxododecanoyl-CoA + CoA  (cytosol)
   Genes: ECP_2380 or ECP_4058
   MetaNetX MNXR95199

43. 3-hydroxyacyl-CoA dehydrogenase (3-oxododecanoyl-CoA), EC 1.1.1.35, 1.1.1.211
   3-Oxododecanoyl-CoA + H+ + NADH ⇌ (S)-3-Hydroxydodecanoyl-CoA + NAD+  (cytosol)
   Genes: ECP_4059 or ECP_2379
   Rhea 31182, 31181; KEGG R04741; MetaNetX MNXR100546

44. 3-hydroxyacyl-CoA dehydrogenase (3-oxododecanoyl-CoA), EC 1.1.1.35, 1.1.1.211
   (S)-3-Hydroxydodecanoyl-CoA + NAD+ → 3-Oxododecanoyl-CoA + H+ + NADH  (cytosol)
   Genes: ECP_4059 or ECP_2379
   Rhea 31182, 31181; KEGG R04741; MetaNetX MNXR100546

45. Acetyl-CoA C-acyltransferase (dodecanoyl-CoA) (r), EC 2.3.1.9, 2.3.1.16
   Acetyl-CoA + Dodecanoyl-CoA (n-C12:0CoA) ⇌ 3-Oxotetradecanoyl-CoA + CoA  (cytosol)
   Genes: ECP_2380 or ECP_4058
   Rhea 31093, 31094; KEGG R03858; MetaNetX MNXR95201

46. 3-hydroxyacyl-CoA dehydrogenase (3-oxotetradecanoyl-CoA), EC 1.1.1.35, 1.1.1.211
   3-Oxotetradecanoyl-CoA + H+ + NADH ⇌ (S)-3-Hydroxytetradecanoyl-CoA + NAD+  (cytosol)
   Genes: ECP_4059 or ECP_2379
   Rhea 31169, 31167; KEGG R04739; MetaNetX MNXR100547

47. 3-hydroxyacyl-CoA dehydrogenase (3-oxotetradecanoyl-CoA), EC 1.1.1.35, 1.1.1.211
   (S)-3-Hydroxytetradecanoyl-CoA + NAD+ → 3-Oxotetradecanoyl-CoA + H+ + NADH  (cytosol)
   Genes: ECP_4059 or ECP_2379
   Rhea 31169, 31167; KEGG R04739; MetaNetX MNXR100547

48. Acetyl-CoA C-acyltransferase (tetradecanoyl-CoA) (r), EC 2.3.1.9, 2.3.1.16, 2.3.1.155
   Acetyl-CoA + Tetradecanoyl-CoA (n-C14:0CoA) ⇌ 3-Oxohexadecanoyl-CoA + CoA  (cytosol)
   Genes: ECP_2380 or ECP_4058
   Rhea 18163, 18164; KEGG R03991; MetaNetX MNXR95203

49. 3-hydroxyacyl-CoA dehydrogenase (3-oxohexadecanoyl-CoA), EC 1.1.1.35, 1.1.1.211
   3-Oxohexadecanoyl-CoA + H+ + NADH ⇌ (S)-3-Hydroxyhexadecanoyl-CoA + NAD+  (cytosol)
   Genes: ECP_4059 or ECP_2379
   Rhea 31161, 31160; KEGG R04737; MetaNetX MNXR100548

50. 3-hydroxyacyl-CoA dehydrogenase (3-oxohexadecanoyl-CoA), EC 1.1.1.35, 1.1.1.211
   (S)-3-Hydroxyhexadecanoyl-CoA + NAD+ → 3-Oxohexadecanoyl-CoA + H+ + NADH  (cytosol)
   Genes: ECP_4059 or ECP_2379
   Rhea 31161, 31160; KEGG R04737; MetaNetX MNXR100548

51. 3-hydroxyacyl-CoA dehydrogenase (3-oxooctadecanoyl-CoA), peroxisomal, EC 1.1.1.35
   3-Oxooctadecanoyl-CoA + H+ + NADH ⇌ (S)-3-Hydroxyoctadecanoyl-CoA + NAD+  (cytosol)
   Genes: ECP_4059 or ECP_2379
   MetaNetX MNXR100549

52. 3-hydroxyacyl-CoA dehydrogenase (3-oxooctadecanoyl-CoA), EC 1.1.1.35
   (S)-3-Hydroxyoctadecanoyl-CoA + NAD+ → 3-Oxooctadecanoyl-CoA + H+ + NADH  (cytosol)
   Genes: ECP_4059 or ECP_2379
   MetaNetX MNXR100549

Genes: ECP_2380, ECP_4058, ECP_0193, ECP_2355, ECP_3340, ECP_3341, ECP_2268, ECP_0251, ECP_1086, ECP_1083, ECP_4059, ECP_2379, ECP_2362, ECP_1087, ECP_1084